Organism: Chromohalobacter israelensis (strain ATCC BAA-138 / DSM 3043 / CIP 106854 / NCIMB 13768 / 1H11) (Chromohalobacter salexigens)

Member: Thymidylate synthase, gene thyA (Csal_2572), UniProt Q1QUD9, EC 2.1.1.45
  dUMP + (6R)-5,10-methylene-5,6,7,8-tetrahydrofolate = 7,8-dihydrofolate + dTMP [RHEA:12104]
  Location: Cytoplasm
  Evidence for the pathway: by sequence model

Pathway: dTTP biosynthesis (pyrimidine metabolism) in Chromohalobacter israelensis (strain ATCC BAA-138 / DSM 3043 / CIP 106854 / NCIMB 13768 / 1H11) (Chromohalobacter salexigens).
